Regulon: ArgR regulon
Species: Corynebacterium jeikeium K411
Database: RegPrecise 3
Biological process: Arginine biosynthesis
Effector: Arginine
Regulator family: ArgR
Regulator locus tag: jk0846
Regulog: ArgR - Corynebacteriaceae
Regulator type: Transcription factor
Regulation mode: repressor
Size: 8 genes in 1 operons
Method: comparative genomics reconstruction; positions are relative to the first gene's start codon

Regulated operons:
- argC-argJ-argB-argD-argF-argR-argG-argH. Sites: TGCATAATTCCCA at -62 (score 4.2); TGAATAATTTGCA at -43 (score 5.4). Genes: argC (jk0841): N-acetyl-gamma-glutamyl-phosphate reductase (EC 1.2.1.38); argJ (jk0842): Glutamate N-acetyltransferase (EC 2.3.1.35) / N-acetylglutamate synthase (EC 2.3.1.1); argB (jk0843): Acetylglutamate kinase (EC 2.7.2.8); argD (jk0844): Acetylornithine aminotransferase (EC 2.6.1.11); argF (jk0845): Ornithine carbamoyltransferase (EC 2.1.3.3); argR (jk0846): Arginine pathway regulatory protein ArgR, repressor of arg regulon; argG (jk0847): Argininosuccinate synthase (EC 6.3.4.5); argH (jk0848): Argininosuccinate lyase (EC 4.3.2.1).
